gntR2 regulon
Corynebacterium glutamicum ATCC 13032, Abasy Atlas

Regulator gene: cg1935

Activated targets (23):
- gntR1 (cg2783), GntR family transcriptional regulator: weak evidence
- siaI (cg2940), ABC transporter ATPase: weak evidence
- cg2399, glucokinase, transcriptional regulator: weak evidence
- ddl (cg1493), D-alanyl-alanine synthetase A: weak evidence
- cg0211, oxidoreductase: weak evidence
- rplA (cg0564), 50S ribosomal protein L1: weak evidence
- cg2691, hypothetical protein: weak evidence
- gntR2 (cg1935), GntR family transcriptional regulator: weak evidence
- leuD (cg1488), isopropylmalate isomerase small subunit: weak evidence
- tsaD (cg0687), DNA-binding/iron metalloprotein/AP endonuclease: weak evidence
- leuC (cg1487), isopropylmalate isomerase large subunit: weak evidence
- ptsS (cg2925), enzyme II sucrose protein: strong evidence
- cg1002, hypothetical protein: weak evidence
- cg0658: weak evidence
- cg0286: weak evidence
- pckG (cg3169), phosphoenolpyruvate carboxykinase: strong evidence
- serA (cg1451), D-3-phosphoglycerate dehydrogenase: weak evidence
- cg2725: weak evidence
- cg0770: weak evidence
- cg0751: weak evidence
- cg0082: weak evidence
- uraA (cg2125), uracyl permease: weak evidence
- ptsM (cg1537), glucose-specific enzyme II BC component of PTS: strong evidence

Repressed targets (26):
- pgi (cg1780), glucose-6-phosphate isomerase: strong evidence
- cg0291, 3,4-dioxygenase beta subunit: weak evidence
- cg2616, vanillate O-demethylase oxygenase: weak evidence
- cg2733: weak evidence
- prpD1 (cg0796), propionate catabolic protein PRPD: weak evidence
- cg1642, siderophore-interacting protein: weak evidence
- cg1778, glucose-6-phosphate 1-dehydrogenase: strong evidence
- prpB1 (cg0797), methylisocitric acid lyase: weak evidence
- cg0385, beta-glucosidase N-terminal domain-containing protein: weak evidence
- opcA (cg1779), hypothetical protein: strong evidence
- cg1774, transketolase: strong evidence
- cg1776, transaldolase: strong evidence
- cg1589, hypothetical protein: weak evidence
- sutR (cg0993), regulatory protein, arsR fam: weak evidence
- prpC1 (cg0798), citrate synthase: weak evidence
- cg3399, major facilitator superfamily permease: weak evidence
- atpC (cg1369), ATP synthase F0F1 subunit epsilon: weak evidence
- gntP (cg3216), gluconate permease: strong evidence
- cg1255, HNH endonuclease: weak evidence
- cg0144, ribitol transporter: weak evidence
- cg0143, mannitol 2-dehydrogenase: weak evidence
- gntV (cg2732), gluconokinase: strong evidence
- sucD (cg2836), succinyl-CoA synthetase subunit alpha: weak evidence
- cg1643, 6-phosphogluconate dehydrogenase: strong evidence
- cg1454, aliphatic sulfonate ABC transporter periplasmic solute-binding protein: weak evidence
- cg2810: weak evidence
